Reaction: (4E)-6-methylhept-4-enoyl-CoA + vanillylamine = H(+) + Dinorcapsaicin + CoA
Mass and charge balanced.

The same reaction in each source database:
- MetaCyc: (4E)-6-methylhept-4-enoyl-CoA + vanillylamine => nornorcapsaicin + coenzyme A + H+

Names: capsaicin synthase
EC numbers: 2.3.2.35 (capsaicin synthase)
Source identifiers: MetaCyc RXN-21144
MetaNetX MNXR192899
